3-(2,4-dichloro-5-methoxyphenyl)-2-sulfanyl-4(3H)-quinazolinone
Mus musculus, Comparative Toxicogenomics Database, MeSH C549041

3-(2,4-dichloro-5-methoxyphenyl)-2-sulfanyl-4(3H)-quinazolinone results in increased expression of protein:
- Pink1, Prkn, Sqstm1 (PMID 34952138)
- Slc1a5 (PMID 35511227)

3-(2,4-dichloro-5-methoxyphenyl)-2-sulfanyl-4(3H)-quinazolinone results in decreased secretion of protein:
- Cycs (PMID 18267088)

3-(2,4-dichloro-5-methoxyphenyl)-2-sulfanyl-4(3H)-quinazolinone results in decreased lipidation of protein:
- Map1lc3b (PMID 34952138)

3-(2,4-dichloro-5-methoxyphenyl)-2-sulfanyl-4(3H)-quinazolinone results in decreased expression of protein:
- Sqstm1 (PMID 33689844)

Interactions in context:
- 3-(2,4-dichloro-5-methoxyphenyl)-2-sulfanyl-4(3H)-quinazolinone inhibits the reaction [bavachin results in increased expression of ATF4 protein] (PMID 37748667)
- 3-(2,4-dichloro-5-methoxyphenyl)-2-sulfanyl-4(3H)-quinazolinone inhibits the reaction [bavachin results in increased expression of ATF5 protein] (PMID 37748667)
- 3-(2,4-dichloro-5-methoxyphenyl)-2-sulfanyl-4(3H)-quinazolinone inhibits the reaction [notoginsenoside R1 inhibits the reaction [triethylene glycol dimethacrylate results in increased expression of BAX protein]] (PMID 33689844)
- 3-(2,4-dichloro-5-methoxyphenyl)-2-sulfanyl-4(3H)-quinazolinone inhibits the reaction [Caffeine results in increased expression of BECN1 protein] (PMID 30555576)
- 3-(2,4-dichloro-5-methoxyphenyl)-2-sulfanyl-4(3H)-quinazolinone inhibits the reaction [notoginsenoside R1 inhibits the reaction [triethylene glycol dimethacrylate results in increased cleavage of CASP3 protein]] (PMID 33689844)
- 3-(2,4-dichloro-5-methoxyphenyl)-2-sulfanyl-4(3H)-quinazolinone inhibits the reaction [pseudolaric acid B results in increased cleavage of CASP3 protein] (PMID 37244295)
- 3-(2,4-dichloro-5-methoxyphenyl)-2-sulfanyl-4(3H)-quinazolinone inhibits the reaction [Caffeine inhibits the reaction [2,2'-azobis(2-amidinopropane) results in increased expression of CDKN1A protein]] (PMID 30555576)
- 3-(2,4-dichloro-5-methoxyphenyl)-2-sulfanyl-4(3H)-quinazolinone inhibits the reaction [bavachin results in increased expression of DDIT3 protein] (PMID 37748667)
- 3-(2,4-dichloro-5-methoxyphenyl)-2-sulfanyl-4(3H)-quinazolinone inhibits the reaction [bavachin results in increased expression of and results in increased phosphorylation of DNM1L protein] (PMID 37748667)
- 3-(2,4-dichloro-5-methoxyphenyl)-2-sulfanyl-4(3H)-quinazolinone inhibits the reaction [pseudolaric acid B results in increased phosphorylation of DNM1L protein] (PMID 37244295)
- 3-(2,4-dichloro-5-methoxyphenyl)-2-sulfanyl-4(3H)-quinazolinone inhibits the reaction [bavachin results in increased expression of GPT protein] (PMID 37748667)
- 3-(2,4-dichloro-5-methoxyphenyl)-2-sulfanyl-4(3H)-quinazolinone inhibits the reaction [[Cadmium Chloride results in increased abundance of Cadmium] which results in increased lipidation of MAP1LC3B protein] (PMID 34952138)
- 3-(2,4-dichloro-5-methoxyphenyl)-2-sulfanyl-4(3H)-quinazolinone inhibits the reaction [Caffeine results in increased cleavage of MAP1LC3B protein] (PMID 30555576)
- 3-(2,4-dichloro-5-methoxyphenyl)-2-sulfanyl-4(3H)-quinazolinone inhibits the reaction [bavachin results in decreased expression of MFN2 protein] (PMID 37748667)
- 3-(2,4-dichloro-5-methoxyphenyl)-2-sulfanyl-4(3H)-quinazolinone inhibits the reaction [fumonisin B1 results in increased expression of MLKL mRNA] (PMID 38705344)
- 3-(2,4-dichloro-5-methoxyphenyl)-2-sulfanyl-4(3H)-quinazolinone inhibits the reaction [fumonisin B1 results in increased expression of MLKL protein] (PMID 38705344)
- 3-(2,4-dichloro-5-methoxyphenyl)-2-sulfanyl-4(3H)-quinazolinone inhibits the reaction [bavachin results in decreased expression of OPA1 protein] (PMID 37748667)
- 3-(2,4-dichloro-5-methoxyphenyl)-2-sulfanyl-4(3H)-quinazolinone inhibits the reaction [[Cadmium Chloride results in increased abundance of Cadmium] which results in increased expression of PINK1 protein] (PMID 34952138)
- 3-(2,4-dichloro-5-methoxyphenyl)-2-sulfanyl-4(3H)-quinazolinone inhibits the reaction [[Cadmium Chloride results in increased abundance of Cadmium] which results in increased expression of PRKN protein] (PMID 34952138)
- 3-(2,4-dichloro-5-methoxyphenyl)-2-sulfanyl-4(3H)-quinazolinone inhibits the reaction [fumonisin B1 results in increased expression of RIPK1 mRNA] (PMID 38705344)
- 3-(2,4-dichloro-5-methoxyphenyl)-2-sulfanyl-4(3H)-quinazolinone inhibits the reaction [fumonisin B1 results in increased expression of RIPK1 protein] (PMID 38705344)
- 3-(2,4-dichloro-5-methoxyphenyl)-2-sulfanyl-4(3H)-quinazolinone inhibits the reaction [fumonisin B1 results in increased expression of RIPK3 mRNA] (PMID 38705344)
- 3-(2,4-dichloro-5-methoxyphenyl)-2-sulfanyl-4(3H)-quinazolinone inhibits the reaction [fumonisin B1 results in increased expression of RIPK3 protein] (PMID 38705344)
- 3-(2,4-dichloro-5-methoxyphenyl)-2-sulfanyl-4(3H)-quinazolinone inhibits the reaction [[Cadmium Chloride results in increased abundance of Cadmium] which results in increased expression of SQSTM1 protein] (PMID 34952138)
- 3-(2,4-dichloro-5-methoxyphenyl)-2-sulfanyl-4(3H)-quinazolinone inhibits the reaction [fumonisin B1 results in increased expression of TNF mRNA] (PMID 38705344)
- 3-(2,4-dichloro-5-methoxyphenyl)-2-sulfanyl-4(3H)-quinazolinone inhibits the reaction [fumonisin B1 results in increased expression of TNF protein] (PMID 38705344)
- 3-(2,4-dichloro-5-methoxyphenyl)-2-sulfanyl-4(3H)-quinazolinone inhibits the reaction [Caffeine inhibits the reaction [2,2'-azobis(2-amidinopropane) results in increased phosphorylation of TRP53 protein]] (PMID 30555576)

Effects on cell and tissue processes:
- 3-(2,4-dichloro-5-methoxyphenyl)-2-sulfanyl-4(3H)-quinazolinone inhibits the reaction [bavachin results in increased apoptotic process], in Liver (PMID 37748667)
- 3-(2,4-dichloro-5-methoxyphenyl)-2-sulfanyl-4(3H)-quinazolinone inhibits the reaction [notoginsenoside R1 inhibits the reaction [triethylene glycol dimethacrylate results in increased apoptotic process]], in Dental Papilla, Cell Line (PMID 33689844)
- 3-(2,4-dichloro-5-methoxyphenyl)-2-sulfanyl-4(3H)-quinazolinone inhibits the reaction [notoginsenoside R1 inhibits the reaction [[triethylene glycol dimethacrylate affects ATP metabolic process] which results in decreased abundance of Adenosine Triphosphate]], in Dental Papilla, Cell Line (PMID 33689844)
- 3-(2,4-dichloro-5-methoxyphenyl)-2-sulfanyl-4(3H)-quinazolinone promotes the reaction [[Cadmium Chloride results in increased abundance of Cadmium] which results in decreased cell population proliferation], in Liver, Cell Line (PMID 34952138)
- 3-(2,4-dichloro-5-methoxyphenyl)-2-sulfanyl-4(3H)-quinazolinone inhibits the reaction [notoginsenoside R1 inhibits the reaction [triethylene glycol dimethacrylate results in decreased cellular metabolic process]], in Dental Papilla, Cell Line (PMID 33689844)
- 3-(2,4-dichloro-5-methoxyphenyl)-2-sulfanyl-4(3H)-quinazolinone inhibits the reaction [POU5F1 protein affects cellular response to paraquat], in Brain, Extracellular Space (PMID 35511227)
- 3-(2,4-dichloro-5-methoxyphenyl)-2-sulfanyl-4(3H)-quinazolinone inhibits the reaction [[Caffeine results in decreased response to UV] which results in decreased epidermis morphogenesis], in Skin (PMID 30555576)
- 3-(2,4-dichloro-5-methoxyphenyl)-2-sulfanyl-4(3H)-quinazolinone inhibits the reaction [[Caffeine results in decreased response to UV] which results in decreased lipid oxidation], in Skin (PMID 30555576)
- 3-(2,4-dichloro-5-methoxyphenyl)-2-sulfanyl-4(3H)-quinazolinone inhibits the reaction [[[Caffeine results in decreased response to UV] which results in decreased lipid oxidation] which results in decreased abundance of 4-hydroxy-2-nonenal], in Skin (PMID 30555576)
- 3-(2,4-dichloro-5-methoxyphenyl)-2-sulfanyl-4(3H)-quinazolinone inhibits the reaction [[[Caffeine results in decreased response to UV] which results in decreased lipid oxidation] which results in decreased abundance of Malondialdehyde], in Skin (PMID 30555576)
- 3-(2,4-dichloro-5-methoxyphenyl)-2-sulfanyl-4(3H)-quinazolinone inhibits the reaction [notoginsenoside R1 inhibits the reaction [triethylene glycol dimethacrylate results in increased mitochondrial depolarization]], in Dental Papilla, Cell Line, Mitochondria (PMID 33689844)
- 3-(2,4-dichloro-5-methoxyphenyl)-2-sulfanyl-4(3H)-quinazolinone inhibits the reaction [bavachin results in decreased mitochondrial fission], in Liver, Mitochondria (PMID 37748667)
- 3-(2,4-dichloro-5-methoxyphenyl)-2-sulfanyl-4(3H)-quinazolinone inhibits the reaction [[bavachin results in decreased mitochondrion organization] which results in decreased mitochondrial fission], in Liver, Mitochondria (PMID 37748667)
- 3-(2,4-dichloro-5-methoxyphenyl)-2-sulfanyl-4(3H)-quinazolinone inhibits the reaction [bavachin results in decreased mitochondrion organization], in Liver, Mitochondria (PMID 37748667)
- 3-(2,4-dichloro-5-methoxyphenyl)-2-sulfanyl-4(3H)-quinazolinone results in decreased mitophagy, in Dental Papilla, Cell Line, Mitochondria (PMID 33689844)
- 3-(2,4-dichloro-5-methoxyphenyl)-2-sulfanyl-4(3H)-quinazolinone inhibits the reaction [[notoginsenoside R1 co-treated with triethylene glycol dimethacrylate] results in increased mitophagy by induced vacuole formation], in Dental Papilla, Cell Line, Mitochondria, Vacuoles (PMID 33689844)
- 3-(2,4-dichloro-5-methoxyphenyl)-2-sulfanyl-4(3H)-quinazolinone inhibits the reaction [Paraquat results in increased neuron death], in Substantia Nigra (PMID 35511227)
- 3-(2,4-dichloro-5-methoxyphenyl)-2-sulfanyl-4(3H)-quinazolinone inhibits the reaction [Caffeine inhibits the reaction [2,2'-azobis(2-amidinopropane) results in increased oxidative stress-induced premature senescence]], in NIH 3T3 Cells (PMID 30555576)
- 3-(2,4-dichloro-5-methoxyphenyl)-2-sulfanyl-4(3H)-quinazolinone inhibits the reaction [Caffeine inhibits the reaction [[2,2'-azobis(2-amidinopropane) results in increased oxidative stress-induced premature senescence] which results in increased expression of GLB1 protein]], in NIH 3T3 Cells (PMID 30555576)
- 3-(2,4-dichloro-5-methoxyphenyl)-2-sulfanyl-4(3H)-quinazolinone inhibits the reaction [Caffeine results in increased positive regulation of autophagosome assembly], in NIH 3T3 Cells (PMID 30555576)
- 3-(2,4-dichloro-5-methoxyphenyl)-2-sulfanyl-4(3H)-quinazolinone inhibits the reaction [Caffeine results in increased positive regulation of autophagosome assembly], in Skin (PMID 30555576)
- 3-(2,4-dichloro-5-methoxyphenyl)-2-sulfanyl-4(3H)-quinazolinone inhibits the reaction [pseudolaric acid B results in increased positive regulation of mitochondrial fission], in Liver, Hepatocytes, Cell Line, Tumor (PMID 37244295)
- 3-(2,4-dichloro-5-methoxyphenyl)-2-sulfanyl-4(3H)-quinazolinone inhibits the reaction [[Caffeine results in decreased response to UV] which results in decreased protein oxidation], in Skin (PMID 30555576)
- 3-(2,4-dichloro-5-methoxyphenyl)-2-sulfanyl-4(3H)-quinazolinone inhibits the reaction [notoginsenoside R1 inhibits the reaction [[triethylene glycol dimethacrylate affects reactive oxygen species metabolic process] which results in increased abundance of Reactive Oxygen Species]], in Dental Papilla, Cell Line, Mitochondria (PMID 33689844)
- 3-(2,4-dichloro-5-methoxyphenyl)-2-sulfanyl-4(3H)-quinazolinone inhibits the reaction [bavachin affects regulation of mitochondrial membrane potential], in Liver, Mitochondria (PMID 37748667)
- 3-(2,4-dichloro-5-methoxyphenyl)-2-sulfanyl-4(3H)-quinazolinone inhibits the reaction [Caffeine results in decreased response to UV], in Skin (PMID 30555576)
- 3-(2,4-dichloro-5-methoxyphenyl)-2-sulfanyl-4(3H)-quinazolinone inhibits the reaction [[Caffeine results in decreased response to UV] which results in decreased expression of CDKN1A protein], in Skin (PMID 30555576)
- 3-(2,4-dichloro-5-methoxyphenyl)-2-sulfanyl-4(3H)-quinazolinone inhibits the reaction [[Caffeine results in decreased response to UV] which results in decreased phosphorylation of TRP53 protein], in Skin (PMID 30555576)
- 3-(2,4-dichloro-5-methoxyphenyl)-2-sulfanyl-4(3H)-quinazolinone inhibits the reaction [[Caffeine results in decreased response to UV] which results in decreased stress-induced premature senescence], in Skin (PMID 30555576)
- 3-(2,4-dichloro-5-methoxyphenyl)-2-sulfanyl-4(3H)-quinazolinone inhibits the reaction [[[Caffeine results in decreased response to UV] which results in decreased stress-induced premature senescence] which results in decreased expression of GLB1 protein], in Skin (PMID 30555576)
- 3-(2,4-dichloro-5-methoxyphenyl)-2-sulfanyl-4(3H)-quinazolinone inhibits the reaction [[Caffeine results in decreased response to UV] which results in increased expression of SIRT3 protein], in Skin (PMID 30555576)
